A biochemical reaction

[Equation]
S-Adenosyl-L-methionine + Precorrin 1 <=> S-Adenosyl-L-homocysteine + Precorrin 2

[Compounds]
* S-Adenosyl-L-methionine (C00019, C15H22N6O5S)
* S-Adenosyl-L-homocysteine (C00021, C14H20N6O5S)
* Precorrin 2 (C02463, C42H48N4O16)
* Precorrin 1 (C15527, C41H46N4O16)

[Substrate-product pairs]
* S-Adenosyl-L-methionine / S-Adenosyl-L-homocysteine (RC00003)
* Precorrin 2 / Precorrin 1 (RC01778)

The reaction described above: S-adenosyl-L-methionine:precorrin-1 C-methyltransferase
KEGG reaction R07238

[Enzymes]
* uroporphyrinogen-III C-methyltransferase (EC 2.1.1.107)

[Comment]
* the second step of two-step reaction (R03194, R07237+R07238), following after R07237

[Cross-references]
* RHEA: 21975
